Reaction: H2O + Phenyl beta-D-glucoside <-> beta-D-Glucose + Phenol (SABIO-RK)

Arabidopsis thaliana: beta-glucosidase (EC 3.2.1.21), BGLU46 (O80690). Source: Arabidopsis thaliana beta-Glucosidases BGLU45 and BGLU46 hydrolyse monolignol glucosides (PMID 16814332).
  H2O + Phenyl beta-D-glucoside => Phenol + beta-D-Glucose; tissue shoot